Fluoxetine
Homo sapiens, Comparative Toxicogenomics Database, MeSH D005473

Fluoxetine results in increased expression of mRNA:
- ABCC2, ACSL3, ACSL4, ACSS2, ALDOC, BRI3, DHCR24, DHCR7, EBP, ERG28, FABP3, FADS2, FDFT1, FLCN, FNIP1, GALNT11, HIF1A, HMGCR, HSD17B14, HSD17B7, IDI1, INSIG1, LONRF1, LPIN1, MSMO1, MTFR1, MVK, NEU1, NSDHL, OSTM1, PANK3, PCYT2, PIP4P1, PMEL, PNPLA3, RAB29, RCBTB1, SC5D, SELENOI, SLC38A2, SPG21, SQLE, STARD4, TCN2, UAP1L1, VPS26C (PMID 37386098)
- ASAH1, ASNS, DEPP1, FABP1, FNDC4, HPN, INHBE, LSS, NR0B2, NUPR1, SERPINA3, WIPI1 (PMID 15342952)
- CCNG2, EVI2A, KLHL24, PLCL1, SLC7A11, VLDLR (PMID 24356939)
- CDKN1A, TP53 (PMID 18836303)
- HMGCS1, SCD (PMID 16324787)
- GDPD3 (PMID 17175557)

Fluoxetine results in decreased activity of protein:
- ABCC3, ABCC4, CYP3A4, SLCO1B1, SLCO1B3 (PMID 39023798)
- CYP19A1 (PMID 26162595)
- CYP1B1 (PMID 33814510)
- CYP2C19 (PMID 21915887)
- CYP2C8 (PMID 15304522)
- CYP2D6 (PMID 12173784)
- KCNA3 (PMID 17638537)
- KCND3 (PMID 35550413)
- KCNH2 (PMID 16967046)
- SMPD1 (PMID 23770692)
- TNF (PMID 17477857)

Fluoxetine results in decreased expression of mRNA:
- AP1S1, SLC2A3, TAGLN (PMID 15342952)
- CCND1, FOS, JUN (PMID 18836303)
- CCNA2, CKS1B (PMID 18371935)
- ABCA1 (PMID 37386098)

Fluoxetine affects the expression of mRNA:
- CCNE1, CDKN1A, CDKN1B (PMID 18371935)
- HLA-DPA1 (PMID 25811541)

Fluoxetine results in decreased phosphorylation of protein:
- MAPK1, MAPK3, MYC (PMID 18836303)

Fluoxetine results in increased expression of protein:
- BECN1 (PMID 20503272)
- PRL (PMID 16848655)

Fluoxetine results in increased activity of protein:
- CASP3, CASP7 (PMID 22700542)

Fluoxetine results in decreased expression of protein:
- CCNA2 (PMID 18371935)
- G6PC1 (PMID 33179799)

Fluoxetine results in increased cleavage of protein:
- CASP3 (PMID 18371935)

Fluoxetine binds to protein:
- HTR2C (PMID 18083778)

Fluoxetine affects the localization of protein:
- KCNH2 (PMID 16967046)

Fluoxetine results in decreased expression of protein modified form:
- KCNH2 (PMID 35680041)

Fluoxetine affects the expression of protein:
- SLC6A4 (PMID 16951736)

Fluoxetine results in decreased localization of protein:
- SLC6A4 (PMID 17289086)

Interactions in context:
- Fluoxetine promotes the reaction [Phosphatidylserines binds to ANXA5 protein] (PMID 16076491)
- Fluoxetine inhibits the reaction [Serotonin results in increased expression of AQP3 mRNA] (PMID 25766885)
- BCL2 protein results in decreased susceptibility to Fluoxetine (PMID 16076491)
- BDNF gene polymorphism affects the susceptibility to Fluoxetine (PMID 20016225)
- BDNF protein results in increased susceptibility to Fluoxetine (PMID 20016225)
- Palmitic Acid promotes the reaction [Fluoxetine results in increased activity of CASP3 protein] (PMID 22700542)
- Palmitic Acid promotes the reaction [Fluoxetine results in increased activity of CASP7 protein] (PMID 22700542)
- Fluoxetine inhibits the reaction [TNF protein results in increased expression of CCL5 protein] (PMID 17477857)
- [Fluoxetine results in decreased activity of CKS1B protein] which results in decreased degradation of CCNE1 protein (PMID 18371935)
- [Fluoxetine results in decreased activity of CKS1B protein] which results in decreased degradation of CDKN1A protein (PMID 18371935)
- [Fluoxetine results in decreased activity of CKS1B protein] which results in decreased degradation of CDKN1B protein (PMID 18371935)
- Fluoxetine inhibits the reaction [CES1 protein results in increased hydrolysis of 4-nitrophenyl acetate] (PMID 20097249)
- Fluoxetine inhibits the reaction [CES1 protein results in increased hydrolysis of Methylphenidate] (PMID 20097249)
- Fluoxetine binds to and results in decreased activity of CKS1B protein (PMID 18371935)
- CYP2C19 gene polymorphism affects the metabolism of Fluoxetine (PMID 11453896, 16236141)
- CYP2C19 protein affects the metabolism of Fluoxetine (PMID 16236141)
- CYP2C19 protein results in increased metabolism of Fluoxetine (PMID 11453896, 11752104)
- Fluoxetine inhibits the reaction [CYP2C19 protein results in increased chemical synthesis of 4-hydroxymephenytoin] (PMID 21915887)
- Fluoxetine inhibits the reaction [CYP2C19 protein results in increased hydroxylation of Mephenytoin] (PMID 22652334)
- Fluoxetine inhibits the reaction [CYP2C19 protein results in increased metabolism of Mephenytoin] (PMID 21915887)
- Omeprazole inhibits the reaction [CYP2C19 protein results in increased metabolism of Fluoxetine] (PMID 11752104)
- Torsemide inhibits the reaction [Fluoxetine results in decreased activity of CYP2C8 protein] (PMID 15304522)
- CYP2C9 gene polymorphism affects the abundance of Fluoxetine (PMID 14726986)
- CYP2C9 protein affects the abundance of Fluoxetine (PMID 15094477)
- CYP2C9 protein results in increased metabolism of Fluoxetine (PMID 14726986)
- CYP2D6 gene mutant form results in decreased metabolism of Fluoxetine (PMID 10755579)
- CYP2D6 gene polymorphism affects the abundance of Fluoxetine (PMID 14726986)
- CYP2D6 gene polymorphism affects the metabolism of Fluoxetine (PMID 14639062, 14716707, 16236141)
- CYP2D6 protein affects the abundance of Fluoxetine (PMID 15094477)
- CYP2D6 protein affects the metabolism of Fluoxetine (PMID 15286053, 16236141)
- CYP2D6 protein affects the susceptibility to Fluoxetine (PMID 15172931)
- CYP2D6 protein results in decreased methylation of Fluoxetine (PMID 17470523)
- CYP2D6 protein results in increased metabolism of Fluoxetine (PMID 10755579, 14639062, 14716707)
- Fluoxetine inhibits the reaction [CYP2D6 protein results in increased metabolism of Tolterodine Tartrate] (PMID 10583026)
- [Fluoxetine results in decreased activity of CYP2D6 protein] which results in decreased metabolism of Dextromethorphan (PMID 26599973)
- CYP3A4 protein results in increased metabolism of Fluoxetine (PMID 11752104, 16595712)
- Fluoxetine inhibits the reaction [CYP3A4 protein results in increased oxidation of and results in increased activity of Haloperidol] (PMID 12584149)
- Troleandomycin inhibits the reaction [CYP3A4 protein results in increased metabolism of Fluoxetine] (PMID 11752104)
- Fluoxetine inhibits the reaction [CYP3A5 protein results in increased oxidation of and results in increased activity of Haloperidol] (PMID 12584149)
- DRD3 protein results in increased susceptibility to [Olanzapine co-treated with Fluoxetine] (PMID 20021991)
- Fluoxetine inhibits the reaction [Primaquine results in increased expression of HBG2 protein] (PMID 19616568)
- HRH1 protein results in increased susceptibility to [Olanzapine co-treated with Fluoxetine] (PMID 20021991)
- Fluoxetine inhibits the reaction [IFNA1 protein results in decreased expression of HTR1A mRNA] (PMID 15885359)
- Fluoxetine inhibits the reaction [IFNA1 protein results in decreased expression of HTR1A protein] (PMID 15885359)
- HTR1A gene polymorphism results in increased susceptibility to Fluoxetine (PMID 16302021)
- HTR1A promoter polymorphism affects the susceptibility to Fluoxetine (PMID 16458487)
- HTR1A protein results in increased susceptibility to Fluoxetine (PMID 16302021, 16458487)
- Fluoxetine inhibits the reaction [IFNA1 protein results in decreased expression of NR3C1 mRNA] (PMID 15885359)
- Fluoxetine inhibits the reaction [IFNA1 protein results in decreased expression of NR3C1 protein] (PMID 15885359)
- Fluoxetine binds to and results in decreased activity of KCNH2 protein (PMID 15272206)
- Fluoxetine inhibits the reaction [KCNH2 protein results in increased transport of Potassium] (PMID 11805215)
- Fluoxetine inhibits the reaction [KCNH2 protein results in increased transport of Thallium] (PMID 21158687)
- KCNH2 protein affects the susceptibility to Fluoxetine (PMID 16967046)
- Fluoxetine inhibits the reaction [Serotonin results in increased localization of PPARG protein] (PMID 25766885)
- [Olanzapine co-treated with Fluoxetine] results in increased expression of PRL protein (PMID 19896213)
- Fluoxetine inhibits the reaction [SLC22A2 protein results in increased uptake of 4-(4-dimethylaminostyryl)-1-methylpyridinium] (PMID 21599003)
- Fluoxetine inhibits the reaction [SLC6A2 protein results in increased import of Biogenic Monoamines analog] (PMID 28506818)
- Fluoxetine inhibits the reaction [SLC6A2 protein results in increased import of Fluorescent Dyes] (PMID 28506818)
- Fluoxetine inhibits the reaction [SLC6A3 protein results in increased import of Biogenic Monoamines analog] (PMID 28506818)
- Fluoxetine inhibits the reaction [SLC6A3 protein results in increased import of Fluorescent Dyes] (PMID 28506818)
- Fluoxetine inhibits the reaction [SLC6A3 protein results in increased uptake of Dopamine] (PMID 31009648)
- Fluoxetine binds to and results in decreased activity of SLC6A4 protein (PMID 16272152)
- Fluoxetine inhibits the reaction [SLC6A4 protein results in increased import of Biogenic Monoamines analog] (PMID 28506818)
- Fluoxetine inhibits the reaction [SLC6A4 protein results in increased import of Fluorescent Dyes] (PMID 28506818)
- SLC6A4 affects the susceptibility to Fluoxetine (PMID 14573314)
- SLC6A4 gene polymorphism results in decreased susceptibility to Fluoxetine (PMID 14604448)
- SLC6A4 gene polymorphism results in increased susceptibility to Fluoxetine (PMID 20010449)
- SLC6A4 protein affects the susceptibility to Fluoxetine (PMID 20010449)
- SLC6A4 protein results in increased susceptibility to Fluoxetine (PMID 14604448)
- Fluoxetine inhibits the reaction [lipopolysaccharide, Escherichia coli O111 B4 results in increased expression of TNF protein] (PMID 17477857)
- TPH2 protein affects the susceptibility to Fluoxetine (PMID 16982082)

Effects on cell and tissue processes:
- Fluoxetine results in increased apoptotic process, in Lymphocytes, Cell Line, Tumor (PMID 20503272)
- Fluoxetine results in increased autophagy, in Lymphocytes, Cell Line, Tumor (PMID 20503272)
- Fluoxetine results in increased cell death, in Colon, Cell Line, Tumor, HT29 Cells (PMID 16753142)
- Fluoxetine affects lipid metabolic process, in Neuroepithelial Cells, Stem Cells (PMID 37386098)
- [Fluoxetine affects lipid metabolic process] which results in increased abundance of Fatty Acids, in Neuroepithelial Cells, Stem Cells (PMID 37386098)
- [Fluoxetine affects lipid metabolic process] which results in increased abundance of Phosphatidylcholines, in Neuroepithelial Cells, Stem Cells (PMID 37386098)
- [Fluoxetine affects lipid metabolic process] which results in increased abundance of Phosphatidylethanolamines, in Neuroepithelial Cells, Stem Cells (PMID 37386098)
- Fluoxetine results in increased negative regulation of mitotic cell cycle, in Placenta, Cell Line, Tumor (PMID 29679653)
- [CYP2D6 protein results in increased oxidative demethylation] which results in decreased methylation of Fluoxetine (PMID 16595712)
- [CYP3A4 protein results in increased oxidative demethylation] which results in decreased methylation of Fluoxetine (PMID 16595712)
- Fluoxetine results in decreased positive regulation of ATP biosynthetic process, in Hepatocytes, Cell Line, Tumor (PMID 26921665)
- Fluoxetine results in increased positive regulation of cell death, in Adrenal Cortex, Cell Line, Tumor (PMID 26162595)
- Fluoxetine inhibits the reaction [4,4'-diaminodiphenylmethane results in increased positive regulation of cell population proliferation], in Pulmonary Artery, Muscle, Smooth, Endothelial Cells (PMID 26116029)
- Fluoxetine results in increased positive regulation of estradiol secretion, in Adrenal Cortex, Cell Line, Tumor (PMID 26162595)
- Fluoxetine results in increased positive regulation of estrogen biosynthetic process, in Adrenal Cortex, Cell Line, Tumor (PMID 29151792)
- [Fluoxetine results in increased positive regulation of estrogen biosynthetic process] which results in increased secretion of Estradiol, in Adrenal Cortex, Cell Line, Tumor (PMID 29151792)
- Fluoxetine results in decreased positive regulation of progesterone secretion, in Adrenal Cortex, Cell Line, Tumor (PMID 26162595)
- Fluoxetine results in increased positive regulation of reactive oxygen species biosynthetic process, in Hepatocytes, Cell Line, Tumor (PMID 26921665)
- Fluoxetine results in increased positive regulation of sequestering of triglyceride, in Hep G2 Cells (PMID 33179799)
- Fluoxetine inhibits the reaction [4,4'-diaminodiphenylmethane results in increased positive regulation of serotonin uptake], in Pulmonary Artery, Muscle, Smooth, Endothelial Cells (PMID 26116029)
- Fluoxetine results in decreased positive regulation of testosterone secretion, in Adrenal Cortex, Cell Line, Tumor (PMID 26162595)
- Fluoxetine results in decreased transepithelial transport, in Caco-2 Cells (PMID 34610281)
- [Fluoxetine results in decreased transepithelial transport] which results in decreased export of Olanzapine, in Caco-2 Cells (PMID 34610281)
- Fluoxetine affects the reaction [N-Methyl-3,4-methylenedioxyamphetamine results in increased vasoconstriction], in Mammary Glands, Human, Arteries (PMID 27079619)
